One subsystem of Canto-Encalada2022-FBA of simultaneous degradation of ammonia and pollutants (BioModels BIOMD0000001061), a genome-scale metabolic model of Nitrosomonas europaea: 4 reactions and 4 genes.
The model assigns no subsystems; reactions are grouped by the KEGG pathway of their KEGG reaction, so a group may be only a fragment of its pathway.

reaction | equation | compartment | EC | gene rule | PMID
Glucose-1-phosphate thymidylyltransferase | DTTP + D-Glucose 1-phosphate + H+ => DTDPglucose + Diphosphate | cytosol | 2.7.7.24 | ALW85_RS03540 | -
DTDPglucose 4,6-dehydratase | DTDPglucose => DTDP-4-dehydro-6-deoxy-D-glucose + H2O | cytosol | 4.2.1.46 | ALW85_RS02480 | -
DTDP-4-dehydrorhamnose 3,5-epimerase | DTDP-4-dehydro-6-deoxy-D-glucose => DTDP-4-dehydro-6-deoxy-L-mannose | cytosol | 5.1.3.13 | ALW85_RS03545 | -
DTDP-4-dehydrorhamnose reductase | DTDP-4-dehydro-6-deoxy-L-mannose + H+ + NADPH => DTDP-L-rhamnose + NADP+ | cytosol | 1.1.1.133 | ALW85_RS05335 | -

Genes: ALW85_RS03540, ALW85_RS03545, ALW85_RS05335, ALW85_RS02480

Subsystem: Streptomycin biosynthesis